Organism: Bacteria and Archaea
Source: COG database 2024

Orthologous groups:
- RpsL: Ribosomal protein S12 (COG0048; category translation, ribosomal structure and biogenesis; PDB 4V4H)
- RpsG: Ribosomal protein S7 (COG0049; category translation, ribosomal structure and biogenesis; PDB 4V4H)
- RpsJ: Ribosomal protein S10 (COG0051; category translation, ribosomal structure and biogenesis; PDB 4V4H)
- RpsB: Ribosomal protein S2 (COG0052; category translation, ribosomal structure and biogenesis; PDB 4V4H)
- RpsC: Ribosomal protein S3 (COG0092; category translation, ribosomal structure and biogenesis; PDB 1VS6_AC)
- RpsH: Ribosomal protein S8 (COG0096; category translation, ribosomal structure and biogenesis; PDB 4V4H)
- RpsE: Ribosomal protein S5 (COG0098; category translation, ribosomal structure and biogenesis; PDB 4V4H)
- RpsM: Ribosomal protein S13 (COG0099; category translation, ribosomal structure and biogenesis; PDB 4V4H)
- RpsK: Ribosomal protein S11 (COG0100; category translation, ribosomal structure and biogenesis; PDB 4V4H)
- RpsI: Ribosomal protein S9 (COG0103; category translation, ribosomal structure and biogenesis; PDB 4V4H)
- RpsO: Ribosomal protein S15P/S13E (COG0184; category translation, ribosomal structure and biogenesis; PDB 4V4H)
- RpsS: Ribosomal protein S19 (COG0185; category translation, ribosomal structure and biogenesis; PDB 4V4H)
- RpsQ: Ribosomal protein S17 (COG0186; category translation, ribosomal structure and biogenesis; PDB 4V4H)
- RpsN: Ribosomal protein S14 (COG0199; category translation, ribosomal structure and biogenesis; PDB 4V4H)
- RpsP: Ribosomal protein S16 (COG0228; category translation, ribosomal structure and biogenesis; PDB 4V4H)
- RpsR: Ribosomal protein S18 (COG0238; category translation, ribosomal structure and biogenesis; PDB 4V4H)
- RpsT: Ribosomal protein S20 (COG0268; category translation, ribosomal structure and biogenesis; PDB 4V4H)
- RpsF: Ribosomal protein S6 (COG0360; category translation, ribosomal structure and biogenesis; PDB 4V4H)
- RpsD: Ribosomal protein S4 or related protein (COG0522; category translation, ribosomal structure and biogenesis; PDB 4V4H)
- RpsA: Ribosomal protein S1 (COG0539; category translation, ribosomal structure and biogenesis; PDB 4NNH)
- RpsU: Ribosomal protein S21 (COG0828; category translation, ribosomal structure and biogenesis; PDB 4V4H)

Pathway or functional system: Ribosome 30S subunit
